liquiritin
Homo sapiens, Comparative Toxicogenomics Database, MeSH C512196

Interactions in context:
- liquiritin inhibits the reaction [Epinephrine results in increased activity of ADRB2 protein] (PMID 30155694)
